Complement Cascade in HIE
Therapeutic Hypothermia Inhibits the Classical Complement Pathway in a Rat Model of Neonatal Hypoxic-Ischemic Encephalopathy. Tushar A. Shah, et al. Front Neurosci. 2021;15:616734. PMC7907466, F1

The Complement Cascade in HIE. Hypoxic insult induces expression of ischemia-induced “neoantigens” on the surface of vascular endothelial cells. These neoantigens are recognized by natural antibodies (IgM) initiating systemic classical complement pathway activation by binding C1q, characterized by a series of cleavages, culminating in the formation of a membrane attack complex (MAC) that has lytic activity. C5a and C3b are intermediates in the cascade, which execute chemotactic and phagocytic functions, respectively, while C3a has been shown to be anti-inflammatory in the acute phase. Components of the classical complement pathway (C1q, C3, and C9) are also endogenously produced in the brain, primarily in microglia after HI injury. C1q facilitates a non-inflammatory uptake of apoptotic neurons by microglia, thus limiting the exposure of surrounding neurons to toxic intracellular contents such as glutamate. Thus, microglial synthesis of C1q is a neuroprotective mechanism, and emphasizes the role of microglia and C1q in cellular homeostasis. However, in HI injuries, the extent of the damage amplifies the cascade, and mediators such as C5a perpetuate the inflammatory damage. HT (blue arrows) modulates the complement pathway in HIE by decreasing the microglial expression of C1q, C3, C9, systemic production of C5a, resulting in decreased neuronal apoptosis.

Automatic matches of the figure's words to Homo sapiens gene names (unchecked): C2, C6, C7, C9
